Curated chemical-gene interactions, Comparative Toxicogenomics Database
Organism: Homo sapiens

Interactions in context:
- the compound binds to and results in decreased activity of CHEK2 protein (PMID 21186793)
- the compound inhibits the reaction [Etoposide results in increased phosphorylation of CHEK2 protein] (PMID 21186793)

Compound: 4-fluoro-2-(4-(4-(2-hydroxypropan-2-yl)pyrrolidin-3-ylamino)-6,7-dimethoxyquinazolin-2-yl)phenol (MeSH C556313)
